Guanosine Nucleotide Degradation

ModelSEED biochemistry holds 11 reactions in this class.

Broader classes: Purine Nucleotide Degradation; Nucleoside and Nucleotide Degradation; Degradation/Utilization/Assimilation

Pathways whose reactions all fall in this class (4):
- guanosine nucleotides degradation I (6 reactions)
- guanosine nucleotides degradation II (6 reactions)
- guanosine nucleotides degradation III (4 reactions)
- superpathway of guanosine nucleotides degradation (plants) (10 reactions)